# HBL

Organism: Homo sapiens
Source: PhosphoSitePlus disease-associated sites

Proteins with decreased modification (1):
- CEBPA (CCAAT enhancer binding protein alpha): S190-p decreased (C/EBPa-dependent CSCs are observed in patients with aggressive hepatoblastoma and in patients with a predisposition for liver cancer.); PMID 29159818
